MNXR143261: Rhamnosyl transferase LPS O antigen biosynthesis

Reaction: dTDP-beta-L-rhamnose + Undecaprenyl-diphosphate-galactose = dTDP + Undecaprenyl-diphosphate-galactose-rhamnose
Not balanced or not checked.
Compounds:
- dTDP-beta-L-rhamnose (MNXM1106112; chebi:57510), C16H24N2O15P2, charge -2, SMILES CC1=CN([C@H]2C[C@H](O)[C@@H](COP(=O)([O-])OP(=O)([O-])O[C@H]3O[C@@H](C)[C@H](O)[C@@H](O)[C@H]3O)O2)C(=O)NC1=O
- Undecaprenyl-diphosphate-galactose (MNXM147330; biggM:udcdpgal)
- dTDP (MNXM152; chebi:58369), C10H13N2O11P2, charge -3, SMILES CC1=CN([C@H]2C[C@H](O)[C@@H](COP(=O)([O-])OP(=O)([O-])[O-])O2)C(=O)NC1=O
- Undecaprenyl-diphosphate-galactose-rhamnose (MNXM723013; biggM:udcdpgalrmn)

The same reaction in each source database:
- BiGG ORLT (Rhamnosyl transferase LPS O antigen biosynthesis): DTDP C10H13N2O11P2 + H+ + Undecaprenyl-diphosphate-galactose-rhamnose = DTDP-L-rhamnose + Undecaprenyl-diphosphate-galactose
